PI3K/Akt signaling pathway
Apoptotic Effects of Chrysin in Human Cancer Cell Lines. Boon Yin Khoo, et al. Int J Mol Sci. 2010;11(5):2188-2199. PMC2885101, F2

The PI3K/Akt signaling pathway. Chrysin is likely to act via activation of caspases and inactivation of Akt signaling in leukemia cells. (•) depicts chrysin.

Possible Homo sapiens genes, matched automatically to the figure's text: IGF1, PDK1, BAD
